Possible Homo sapiens genes, matched automatically to the figure's text: IRF3, NLRP3, TNF

Caption: In SAE, Nogo-A plays a critical role through a series of complex signaling pathways. Firstly, Nogo-A regulates the endoplasmic reticulum (ER) and MAM, leading to the release of calcium ions (Ca2+) from the ER, which in turn causes mitochondrial overload. This overload induces the generation of reactive oxygen species (ROS). Increased ROS levels promote the activation of the NLRP3 inflammasome and affect mitochondrial autophagy (mitophagy) by activating STING (stimulator of interferon genes) and modulating the phosphorylation status of PERK (PKR-like ER kinase) and SHP2 (protein tyrosine phosphatase 2). In this process, STING activation further triggers the phosphorylation of IRF3 (interferon regulatory factor 3) and NF-κB (nuclear factor kappa B), enhancing the production of inflammatory factors such as interferon (IFN), IL-1β, and TNFα. The increase in these inflammatory factors leads to the M1 polarization of microglia, further exacerbating the neuroinflammatory response. In summary, Nogo-A exacerbates SAE by inhibiting SHP2 and activating ROS, PERK, and STING, which results in ER stress, aberrant mitochondrial autophagy, and intensified neuroinflammatory responses. SAE: Sepsis-associated encephalopathy; MAM: mitochondrial-associated membrane
Paper: Nogo-A exacerbates sepsis-associated encephalopathy by modulating microglial SHP-2/NLRP3 balance and inducing ROS and M1 polarization. Ying Liu, et al. Biomol Biomed. 2025 Jan 1;25(1). PMC11647263, F6
Pathway figure: In SAE, Nogo-A plays a critical role through a series of complex signaling pathways
